Organism: Drosophila melanogaster (Fruit fly)

Sub-pathway: GMP from 3',5'-cyclic GMP
Step 1 of 1: High affinity cGMP-specific 3',5'-cyclic phosphodiesterase 9A, gene Pde9, UniProt Q9I7S6, EC 3.1.4.35
  3',5'-cyclic GMP + H2O = GMP + H(+) [RHEA:16957]
  Cofactors: Zn(2+), Mg(2+)
  Function: Specifically hydrolyzes the second messenger cGMP, which is a key regulator of many important physiological processes. Highly specific: compared to other members of the cyclic nucleotide phosphodiesterase family, has the highest affinity and selectivity for cGMP.
  Evidence for the pathway: by similarity

Pathway: 3',5'-cyclic GMP degradation (purine metabolism) in Drosophila melanogaster (Fruit fly).
